Text mining of the figure suggests these Homo sapiens genes: BCL2L11, BAX, CASP1, CASP2, CASP4, CASP5, CASP6, CASP8, CASP9, CASP10, CASP12, CASP14, CASP3, CASP7, MAPK8, MAPK9, MAPK10, CRK, MAPK14, MAPK1, AIMP2, GRAP2, AHSA1, POLDIP2, MAPK11, MAPK12, MAPK13, BCL2, AIFM1, PARP1, COL11A2, PARP2, PARP3, PARP4, PARP6, PARP8, PARP9, PARP10, PARP11, PARP12, PARP14, PARP15, PARP16, TNKS, TNKS2, TIPARP, JUN

Caption: Signaling pathway involved in dendrobine induced apoptosis in cancer cells. JNK, c-Jun N-terminal kinase; p38, p38 mitogenactivated protein kinase; Cyto C, cytochrome C; AIF, apoptosis inducing factor; Blc-2, B-cell lymphoma two; Bim, Bcl-2 interacting mediator of cell death; PARP, poly ADP-ribose polymerase.
Paper: Identification, Biological Activities and Biosynthetic Pathway of Dendrobium Alkaloids. Zongmin Mou, et al. Front Pharmacol. 2021;12:605994. PMC8096351, F6
Pathway figure: Identification, Biological Activities and Biosynthetic Pathway of Dendrobium Alkaloids
